# class a rhodopsin peptide thyrotropin releasing hormone
Organism: Homo sapiens
Source: GPCRdb, functional category of intercellular communication
Parent category: receptor

Members (1):
- TRHR